ZNF33B (zinc finger protein 33B)
Signalling relations curated in SPIKE. Organism: Homo sapiens.

Interacts with: HAP1 (IP) [PMID 15383276, 16169070, 16713569]; ZHX1 (IP) [PMID 15383276, 16713569]